MNXR101904: Bicarbonate transport (HCl/NaHCO3 exchange)

Reaction: PMF (MNXM01) [side 1] + hydrogencarbonate (MNXM1094693) [side 2] + Na(+) (MNXM27) [side 2] + chloride (MNXM735978) [side 1] = PMF (MNXM01) [side 2] + hydrogencarbonate (MNXM1094693) [side 1] + Na(+) (MNXM27) [side 1] + chloride (MNXM735978) [side 2]
Mass and charge balanced. Transport between compartments.

The same reaction in each source database:
- BiGG NAHCO3_HCLt (Bicarbonate transport (HCl/NaHCO3 exchange)): Bicarbonate [cytosol] + Sodium [cytosol] + Chloride [extracellular] + H+ [extracellular] = Chloride [cytosol] + H+ [cytosol] + Sodium [extracellular] + Bicarbonate [extracellular]
- VMH NAHCO3_HCLt: h [cytosol] + Bicarbonate [extracellular] + Sodium [extracellular] + Chloride [cytosol] => h [extracellular] + Bicarbonate [cytosol] + Sodium [cytosol] + Chloride [extracellular]
